An enzyme

Reaction
  ATP + malate + CoA = ADP + phosphate + malyl-CoA

Reactions in KEGG
  ATP + (S)-Malate + CoA <=> ADP + Orthophosphate + L-Malyl-CoA (R01256)

Substrates
  ATP; malate; CoA

Products
  ADP; phosphate; malyl-CoA

Pathways
  Glyoxylate and dicarboxylate metabolism (map00630)
  Methane metabolism (map00680)
  Metabolic pathways (map01100)
  Microbial metabolism in diverse environments (map01120)

Name of this enzyme: malate---CoA ligase
EC 6.2.1.9
Class: Ligases > Forming carbon-sulfur bonds > Acid-thiol ligases
Systematic name: malate:CoA ligase (ADP-forming)
Also called: malyl-CoA synthetase; malyl coenzyme A synthetase; malate thiokinase

Orthologs
  malate-CoA ligase subunit beta (mtkA, K14067)
  malate-CoA ligase subunit alpha (mtkB, K08692)

History
  EC 6.2.1.9 created 1972

References
  MUE S et al. ON MALYL-COENZYME A SYNTHETASE. J Biochem 56:545-51 (1964) PMID:14244056
